SOX9: innate immunity interactions
Curated in InnateDB. Organism: Homo sapiens.

- ACAN interacts with SOX9 (physical association; ACAN dna). chromatin immunoprecipitation assay, chondrocyte, articular cartilage, PMID 24111521